3-beta-Hydroxysteroid Dehydrogenase Deficiency (SMP0000718, PW000695)

Organism: Homo sapiens
Category: Metabolite Pathway / Disease

Summary
3-beta-hydroxysteroid dehydrogenase (HSD) deficiency is an extremely rare inborn error of metabolism (IEM) and autosomal recessive disorder of the steroidogenesis pathway. It is caused by an defect in the HSD3B2 gene which encodes for the 3 beta-hydroxysteroid dehydrogenase enzyme, which is responsible for forming cortisol from 11b,17a,21-trihydroxypregnenolone. When the enzyme is not correctly produced, cortisol levels in the cell are lowered, and as cortisol is used in the production of other steroids, it may affect their levels as well. 3-beta-HSD deficiency is characterized by low levels of cortisol produced in the adrenal glands. Symptoms include abnormal genitalia for both males and females, as well as infertility. There is also a more severe salt-wasting form of this deficiency, characterized by dehydration. Treatment for 3-beta-HSD deficiency includes steroid replacement, as well as sex hormone replacement during puberty to allow proper development. Surgery can also be used to correct any genital abnormalities that may occur. It is estimated that 3-beta-HSD deficiency affects less than 1 in 1,000,000 individuals, with around 60 cases reported.

Proteins
Steroid 21-hydroxylase (CYP21A2, P08686); Cytochrome P450 11B1, mitochondrial (CYP11B1, P15538); Cholesterol side-chain cleavage enzyme, mitochondrial (CYP11A1, P05108); Corticosteroid 11-beta-dehydrogenase isozyme 2 (HSD11B2, P80365); Corticosteroid 11-beta-dehydrogenase isozyme 1 (HSD11B1, P28845); Reduced adrenal ferredoxin; Oxidized adrenal ferredoxin; Steroid 17-alpha-hydroxylase/17,20 lyase (CYP17A1, P05093); 3-oxo-5-beta-steroid 4-dehydrogenase (AKR1D1, P51857); 3 beta-hydroxysteroid dehydrogenase/Delta 5-->4-isomerase type 1 (HSD3B1, P14060); 3 beta-hydroxysteroid dehydrogenase/Delta 5-->4-isomerase type 2 (HSD3B2, P26439); Cytochrome P450 11B2, mitochondrial (CYP11B2, P19099); Aldo-keto reductase family 1 member C4 (AKR1C4, P17516)

Metabolites
11-Dehydrocorticosterone; 11b,17a,21-Trihydroxypreg-nenolone; 11b,21-Dihydroxy-3,20-oxo-5b-pregnan-18-al; 11b,21-Dihydroxy-5b-pregnane-3,20-dione; 11b-Hydroxyprogesterone; 17-Hydroxyprogesterone; 17a,20a-Dihydroxycholesterol; 17a,21-Dihydroxy-5b-pregnane-3,11,20-trione; 17a-Hydroxypregnenolone; 17α,21-Dihydroxypregnenolone; 18-Hydroxycorticosterone; 20a,22b-Dihydroxycholesterol; 20α-Hydroxycholesterol; 21-Deoxycortisol; 21-Hydroxy-5b-pregnane-3,11,20-trione; 21-Hydroxypregnenolone; 22b-Hydroxycholesterol; 3a,11b,21-Trihydroxy-20-oxo-5b-pregnan-18-al; 3a,21-Dihydroxy-5b-pregnane-11,20-dione; 3a-Hydroxy-5b-pregnane-20-one; 4-Methylpentanal; 5a-Pregnane-3,20-dione; Acceptor; Aldosterone; Cholesterol; Cortexolone; Corticosterone; Cortisol; Cortisone; Deoxycorticosterone; Dihydrocortisol; Hydrogen Ion; NAD; NADH; NADP; NADPH; Oxygen; Pregnenolone; Progesterone; Reduced acceptor; Tetrahydrocorticosterone; Tetrahydrocortisol; Tetrahydrocortisone; Water

Reactions
1. Reduced adrenal ferredoxin + Cholesterol + Hydrogen Ion + Oxygen => Water + Oxidized adrenal ferredoxin + 22b-Hydroxycholesterol; enzyme: Cholesterol side-chain cleavage enzyme, mitochondrial (CYP11A1); EC 1.14.15.6; in Mitochondrion
2. Reduced adrenal ferredoxin + Hydrogen Ion + 22b-Hydroxycholesterol + Oxygen => Water + Oxidized adrenal ferredoxin + 20a,22b-Dihydroxycholesterol; enzyme: Cholesterol side-chain cleavage enzyme, mitochondrial (CYP11A1); EC 1.14.15.6; in Mitochondrion
3. 2 Reduced adrenal ferredoxin + 2 Hydrogen Ion + 20a,22b-Dihydroxycholesterol + Oxygen => Pregnenolone + 2 Water + 2 Oxidized adrenal ferredoxin + 4-Methylpentanal; enzyme: Cholesterol side-chain cleavage enzyme, mitochondrial (CYP11A1); EC 1.14.15.6; in Mitochondrion
4. Pregnenolone + NAD => NADH + Progesterone + Hydrogen Ion; enzyme: 3 beta-hydroxysteroid dehydrogenase/Delta 5-->4-isomerase type 1 (HSD3B1); in Endoplasmic Reticulum Membrane
5. Transport: Progesterone [Endoplasmic Reticulum] => Progesterone [Cytoplasm]
6. Reduced adrenal ferredoxin + Progesterone + Oxygen => 11b-Hydroxyprogesterone + Water + Oxidized adrenal ferredoxin; enzyme: Cytochrome P450 11B2, mitochondrial (CYP11B2); in Mitochondrion
7. Hydrogen Ion + NADPH + Progesterone <=> 5a-Pregnane-3,20-dione + NADP; enzyme: 3-oxo-5-beta-steroid 4-dehydrogenase (AKR1D1); EC 1.3.1.3; in Cytoplasm
8. Reduced adrenal ferredoxin + Cholesterol + Hydrogen Ion + Oxygen => Water + Oxidized adrenal ferredoxin + 20α-Hydroxycholesterol; enzyme: Cholesterol side-chain cleavage enzyme, mitochondrial (CYP11A1); EC 1.14.15.6; in Mitochondrion
9. 20α-Hydroxycholesterol + Reduced adrenal ferredoxin + Hydrogen Ion + Oxygen => Water + Oxidized adrenal ferredoxin + 20a,22b-Dihydroxycholesterol; enzyme: Cholesterol side-chain cleavage enzyme, mitochondrial (CYP11A1); EC 1.14.15.6; in Mitochondrion
10. 20α-Hydroxycholesterol + NADPH + Hydrogen Ion + Oxygen => Water + 17a,20a-Dihydroxycholesterol + NADP; enzyme: Steroid 17-alpha-hydroxylase/17,20 lyase (CYP17A1); in Mitochondrion
11. Reduced adrenal ferredoxin + Hydrogen Ion + 17a,20a-Dihydroxycholesterol + Oxygen => Water + Oxidized adrenal ferredoxin + 4-Methylpentanal + 17a-Hydroxypregnenolone; enzyme: Cholesterol side-chain cleavage enzyme, mitochondrial (CYP11A1); EC 1.14.15.6; in Mitochondrion
12. Oxygen + NADPH + 17a-Hydroxypregnenolone + Hydrogen Ion <=> Water + 17α,21-Dihydroxypregnenolone + NADP; enzyme: Steroid 21-hydroxylase (CYP21A2); EC 1.14.99.10; in Endoplasmic Reticulum Membrane
13. NAD + 17α,21-Dihydroxypregnenolone => NADH + Cortexolone + Hydrogen Ion; enzyme: 3 beta-hydroxysteroid dehydrogenase/Delta 5-->4-isomerase type 1 (HSD3B1); in Endoplasmic Reticulum Membrane
14. Cortexolone + Reduced adrenal ferredoxin + Oxygen => Cortisol + Water + Oxidized adrenal ferredoxin; enzyme: Cytochrome P450 11B1, mitochondrial (CYP11B1); EC 1.14.15.4; in Mitochondrion
15. Cortisol + NADP => Cortisone + NADPH + Hydrogen Ion; enzyme: Corticosteroid 11-beta-dehydrogenase isozyme 2 (HSD11B2); EC 1.1.1.-; in Endoplasmic Reticulum Membrane
16. NADH + Cortisol + Hydrogen Ion <=> NAD + 11b,17a,21-Trihydroxypreg-nenolone; enzyme: 3 beta-hydroxysteroid dehydrogenase/Delta 5-->4-isomerase type 2 (HSD3B2); in Endoplasmic Reticulum Membrane
17. Reduced adrenal ferredoxin + 17α,21-Dihydroxypregnenolone + Oxygen => Water + Oxidized adrenal ferredoxin + 11b,17a,21-Trihydroxypreg-nenolone; enzyme: Cytochrome P450 11B1, mitochondrial (CYP11B1); EC 1.14.15.4; in Mitochondrion
18. NAD + 17a-Hydroxypregnenolone => NADH + 17-Hydroxyprogesterone + Hydrogen Ion; enzyme: 3 beta-hydroxysteroid dehydrogenase/Delta 5-->4-isomerase type 1 (HSD3B1); in Endoplasmic Reticulum Membrane
19. Reduced adrenal ferredoxin + 17-Hydroxyprogesterone + Oxygen => Water + Oxidized adrenal ferredoxin + 21-Deoxycortisol; enzyme: Cytochrome P450 11B1, mitochondrial (CYP11B1); EC 1.14.15.4; in Mitochondrion
20. Tetrahydrocorticosterone + NADP <=> 11b,21-Dihydroxy-5b-pregnane-3,20-dione + NADPH; enzyme: Aldo-keto reductase family 1 member C4 (AKR1C4); in Cytoplasm
21. 3a-Hydroxy-5b-pregnane-20-one + NADP <=> Hydrogen Ion + 5a-Pregnane-3,20-dione + NADPH; enzyme: Aldo-keto reductase family 1 member C4 (AKR1C4); in Cytoplasm
22. 11b,21-Dihydroxy-3,20-oxo-5b-pregnan-18-al + NADP => Aldosterone + NADPH; enzyme: 3-oxo-5-beta-steroid 4-dehydrogenase (AKR1D1); EC 1.3.1.3; in Cytoplasm
23. Tetrahydrocortisol + NADP <=> Hydrogen Ion + Dihydrocortisol + NADPH; enzyme: Aldo-keto reductase family 1 member C4 (AKR1C4); in Cytoplasm
24. Dihydrocortisol + NADP <=> Hydrogen Ion + Cortisol + NADPH; enzyme: 3-oxo-5-beta-steroid 4-dehydrogenase (AKR1D1); EC 1.3.1.3; in Cytoplasm
25. 11b,21-Dihydroxy-3,20-oxo-5b-pregnan-18-al + NADPH => 3a,11b,21-Trihydroxy-20-oxo-5b-pregnan-18-al + NADP; enzyme: Aldo-keto reductase family 1 member C4 (AKR1C4); in Cytoplasm
26. Tetrahydrocortisone + NADP <=> Hydrogen Ion + 17a,21-Dihydroxy-5b-pregnane-3,11,20-trione + NADPH; enzyme: Aldo-keto reductase family 1 member C4 (AKR1C4); in Cytoplasm
27. 17a,21-Dihydroxy-5b-pregnane-3,11,20-trione + NADP <=> Hydrogen Ion + Cortisone + NADPH; enzyme: 3-oxo-5-beta-steroid 4-dehydrogenase (AKR1D1); EC 1.3.1.3; in Cytoplasm
28. Tetrahydrocorticosterone + NADP => 3a,21-Dihydroxy-5b-pregnane-11,20-dione + NADPH + Hydrogen Ion; enzyme: Corticosteroid 11-beta-dehydrogenase isozyme 1 (HSD11B1); EC 1.1.1.146; in Endoplasmic Reticulum Membrane
29. 3a,21-Dihydroxy-5b-pregnane-11,20-dione + NADP => 21-Hydroxy-5b-pregnane-3,11,20-trione + Hydrogen Ion + NADPH; enzyme: Aldo-keto reductase family 1 member C4 (AKR1C4); in Cytoplasm
30. 21-Deoxycortisol + Oxygen + Reduced acceptor => Water + Acceptor + Cortisol; enzyme: Steroid 21-hydroxylase (CYP21A2); EC 1.14.99.10; in Endoplasmic Reticulum Membrane
31. Water + 21-Deoxycortisol + Acceptor => Oxygen + Reduced acceptor + 11b-Hydroxyprogesterone; enzyme: Steroid 17-alpha-hydroxylase/17,20 lyase (CYP17A1); in Endoplasmic Reticulum Membrane
32. Oxygen + Reduced acceptor + 11b-Hydroxyprogesterone => Water + Corticosterone + Acceptor; enzyme: Steroid 21-hydroxylase (CYP21A2); EC 1.14.99.10; in Endoplasmic Reticulum Membrane
33. Corticosterone => 11b,21-Dihydroxy-5b-pregnane-3,20-dione; spontaneous; in Cytoplasm
34. Reduced adrenal ferredoxin + Oxygen + Corticosterone => Water + Oxidized adrenal ferredoxin + 18-Hydroxycorticosterone; enzyme: Cytochrome P450 11B1, mitochondrial (CYP11B1); EC 1.14.15.4; in Mitochondrion
35. Reduced adrenal ferredoxin + 18-Hydroxycorticosterone + Oxygen => 2 Water + Oxidized adrenal ferredoxin + Aldosterone; enzyme: Cytochrome P450 11B2, mitochondrial (CYP11B2); in Mitochondrion
36. Corticosterone + NADP => 11-Dehydrocorticosterone + NADPH; enzyme: Corticosteroid 11-beta-dehydrogenase isozyme 2 (HSD11B2); EC 1.1.1.-; in Endoplasmic Reticulum
37. 11-Dehydrocorticosterone => 21-Hydroxy-5b-pregnane-3,11,20-trione; spontaneous; in Cytoplasm
38. Oxygen + Progesterone + Reduced acceptor => Water + 17-Hydroxyprogesterone + Acceptor; enzyme: Steroid 17-alpha-hydroxylase/17,20 lyase (CYP17A1); in Endoplasmic Reticulum Membrane
39. Oxygen + 17-Hydroxyprogesterone + Reduced acceptor => Water + Acceptor + Cortexolone; enzyme: Steroid 21-hydroxylase (CYP21A2); EC 1.14.99.10; in Endoplasmic Reticulum Membrane
40. Oxygen + Progesterone + Reduced acceptor => Water + Acceptor + Deoxycorticosterone; enzyme: Steroid 21-hydroxylase (CYP21A2); EC 1.14.99.10; in Endoplasmic Reticulum Membrane
41. Reduced adrenal ferredoxin + Deoxycorticosterone + Oxygen => Water + Oxidized adrenal ferredoxin + Corticosterone; enzyme: Cytochrome P450 11B1, mitochondrial (CYP11B1); EC 1.14.15.4; in Mitochondrion
42. Oxygen + Pregnenolone + Reduced acceptor => Water + Acceptor + 21-Hydroxypregnenolone; enzyme: Steroid 21-hydroxylase (CYP21A2); EC 1.14.99.10; in Endoplasmic Reticulum Membrane
43. NAD + 21-Hydroxypregnenolone => NADH + Deoxycorticosterone + Hydrogen Ion; enzyme: 3 beta-hydroxysteroid dehydrogenase/Delta 5-->4-isomerase type 1 (HSD3B1); in Endoplasmic Reticulum Membrane
44. Oxygen + Pregnenolone + Reduced acceptor => Water + Acceptor + 17a-Hydroxypregnenolone; enzyme: Steroid 17-alpha-hydroxylase/17,20 lyase (CYP17A1); in Endoplasmic Reticulum Membrane

Linked pathways
Steroid Biosynthesis (SMP0000023) via Cholesterol

References
PMID 7626445, PMID 12050224, PMID 23026940, PMID 3061784, PMID 13092959, PMID 23770321, PMID 1654556, PMID 1944596, PMID 29162485, PMID 9226548, PMID 6282849, PMID 8274401, PMID 7650035, PMID 7626489, PMID 20522910, PMID 18407998, PMID 18848863, PMID 1594605, PMID 1346492